Pathway: L-isoleucine biosynthesis
Organism: Lactococcus lactis subsp. lactis (strain IL1403) (Streptococcus lactis)

Class: Amino-acid biosynthesis

Sub-pathway: 2-oxobutanoate from L-threonine
Step 1 of 1: L-threonine dehydratase biosynthetic IlvA, gene ilvA (LL1227), UniProt Q02145, EC 4.3.1.19
  L-threonine = 2-oxobutanoate + NH4(+) [RHEA:22108]
  Cofactors: pyridoxal 5'-phosphate
  Function: Catalyzes the anaerobic formation of alpha-ketobutyrate and ammonia from threonine in a two-step reaction. The first step involved a dehydration of threonine and a production of enamine intermediates (aminocrotonate), which tautomerizes to its imine form (iminobutyrate). Both intermediates are unstable and short-lived. The second step is the nonenzymatic hydrolysis of the enamine/imine intermediates to form 2-ketobutyrate and free ammonia. In the low water environment of the cell, the second step is accelerated by RidA (By similarity).

Sub-pathway: L-isoleucine from 2-oxobutanoate
Step 1 of 4: Acetolactate synthase large subunit, gene ilvB (LL1224), UniProt Q02137, EC 2.2.1.6
  2 pyruvate + H(+) = (2S)-2-acetolactate + CO2 [RHEA:25249]
  Cofactors: Mg(2+), thiamine diphosphate
Step 1 of 4: Acetolactate synthase small subunit, gene ilvH (LL1225), UniProt Q02140, EC 2.2.1.6
  2 pyruvate + H(+) = (2S)-2-acetolactate + CO2 [RHEA:25249]
Step 2 of 4: Ketol-acid reductoisomerase (NADP(+)), gene ilvC (LL1226), UniProt Q02138, EC 1.1.1.86
  (2R)-2,3-dihydroxy-3-methylbutanoate + NADP(+) = (2S)-2-acetolactate + NADPH + H(+) [RHEA:22068] PMID:23776225
  (2R,3R)-2,3-dihydroxy-3-methylpentanoate + NADP(+) = (S)-2-ethyl-2-hydroxy-3-oxobutanoate + NADPH + H(+) [RHEA:13493]
  Cofactors: Mg(2+)
  Function: Involved in the biosynthesis of branched-chain amino acids (BCAA). Catalyzes an alkyl-migration followed by a ketol-acid reduction of (S)-2-acetolactate (S2AL) to yield (R)-2,3-dihydroxy-isovalerate. In the isomerase reaction, S2AL is rearranged via a Mg-dependent methyl migration to produce 3-hydroxy-3-methyl-2-ketobutyrate (HMKB). In the reductase reaction, this 2-ketoacid undergoes a metal-dependent reduction by NADPH to yield (R)-2,3-dihydroxy-isovalerate.
  Evidence for the pathway: curator inference (PMID:1400210)
Step 3 of 4: Dihydroxy-acid dehydratase, gene ilvD (LL1223), UniProt Q02139, EC 4.2.1.9
  (2R)-2,3-dihydroxy-3-methylbutanoate => 3-methyl-2-oxobutanoate + H2O [RHEA:24809]
  (2R,3R)-2,3-dihydroxy-3-methylpentanoate => (S)-3-methyl-2-oxopentanoate + H2O [RHEA:27694]
  Cofactors: [2Fe-2S] cluster, Mg(2+)
  Function: Functions in the biosynthesis of branched-chain amino acids. Catalyzes the dehydration of (2R,3R)-2,3-dihydroxy-3-methylpentanoate (2,3-dihydroxy-3-methylvalerate) into 2-oxo-3-methylpentanoate (2-oxo-3-methylvalerate) and of (2R)-2,3-dihydroxy-3-methylbutanoate (2,3-dihydroxyisovalerate) into 2-oxo-3-methylbutanoate (2-oxoisovalerate), the penultimate precursor to L-isoleucine and L-valine, respectively.
  Evidence for the pathway: by sequence model
